A KEGG ortholog group

Pathways
Ribosome (map03010)

Functional classification
KEGG Orthology (KO) > Brite Hierarchies > Protein families: genetic information processing > Ribosome
KEGG Orthology (KO) > Brite Hierarchies > RNA family > Non-coding RNAs
Ribosome > Ribosomal RNAs > Mitochondrial rRNA
Non-coding RNAs > Ribosomal RNA > Mitochondrial rRNA

The ortholog described above: mitochondrial 16S ribosomal RNA
KEGG ortholog K26192
Symbol: l-rRNA

Genes in model organisms
Homo sapiens (human): MT-RNR2
Mus musculus (house mouse): mt-Rnr2
Drosophila melanogaster (fruit fly): lrRNA
Caenorhabditis elegans (nematode): KEF34_r01
Rattus norvegicus (rat): mt-Rnr2
Danio rerio (zebrafish): mt-rnr2

References
Eperon IC et al. Distinctive sequence of human mitochondrial ribosomal RNA genes. Nature 286:460-7 (1980) PMID:6157106
